Evidence of Carbon Fixation Pathway in a Bacterium from Candidate Phylum SBR1093 Revealed with Genomic Analysis
Evidence of Carbon Fixation Pathway in a Bacterium from Candidate Phylum SBR1093 Revealed with Genomic Analysis. Zhiping Wang, et al. PLoS One. 2014;9(10):e109571. PMC4195664, Figure 3

Carbon fixation with the HPHB cycle is used for the biomass synthesis via the transfer of acetyl-CoA to the citrate cycle or gluconeogenesis, and the genes responsible for each step are marked with green words. Intermediates connected with colored lines represent different metabolic pathways.
